Reaction: Phosphate + Maltoheptaose <-> alpha-D-Glucose 1-phosphate + Maltohexaose (SABIO-RK)

Escherichia coli: phosphorylase (EC 2.4.1.1). Source: Purification and characterisation of an alpha-glucan phosphorylase from the thermophilic bacterium Thermus thermophilus (PMID 8706700).
  - Maltoheptaose + Phosphate => Maltohexaose + alpha-D-Glucose 1-phosphate; pH 6.9, 30 °C; Vmax 0.000265 ± 1.167e-05 katal g^-1, Km(Phosphate) 0.0005 ± 3e-05 M, Km(Maltoheptaose) 0.0002 ± 3e-05 M
Escherichia coli: phosphorylase (EC 2.4.1.1), malP (P00490). Source: Dissecting Differential Binding in the Forward and Reverse Reaction of Escherichia coli Maltodextrin Phosphorylase Using 2-Deoxyglucosyl Substrates (PMID 7905479).
  - Maltoheptaose + Phosphate => Maltohexaose + alpha-D-Glucose 1-phosphate; rate law Substrate inhibition; 30 °C; kcat/Km(Maltoheptaose) 5.6e+04 ± 2800 M^-1 s^-1, Km(Maltoheptaose) 0.0005 ± 2.5e-05 M, kcat 28 ± 1.4 s^-1, Ki(Maltoheptaose) 0.008 M, concentration(Maltoheptaose) 0 to 0.02 M
  - Phosphate + Maltoheptaose => alpha-D-Glucose 1-phosphate + Maltohexaose
  - Maltoheptaose + Phosphate => Maltohexaose + alpha-D-Glucose 1-phosphate
Thermus thermophilus: phosphorylase (EC 2.4.1.1). Source: Purification and characterisation of an alpha-glucan phosphorylase from the thermophilic bacterium Thermus thermophilus (PMID 8706700).
  - Maltoheptaose + Phosphate => alpha-D-Glucose 1-phosphate + Maltohexaose; pH 6.5, 70 °C; Km(Maltoheptaose) 0.0036 ± 0.0005 M, Vmax 0.0003017 ± 2.167e-05 katal g^-1, Km(Phosphate) 0.0022 ± 0.0005 M
  - Maltoheptaose + Phosphate => alpha-D-Glucose 1-phosphate + Maltohexaose; pH 6.9, 30 °C; Vmax 1.5e-05 ± 1.667e-06 katal g^-1, Km(Maltoheptaose) 0.0017 ± 0.0004 M, Km(Phosphate) 0.0019 ± 4e-05 M